Tyrosine metabolism in Homo sapiens
Subsystem of RECON1, a genome-scale metabolic model of Homo sapiens. It holds 49 reactions and 41 genes.

- H+ + NADPH + O2 → Hydrogen peroxide + NADP+ in the cytosol. Hydrogen peroxide synthesis (NADPH dependent) (EC 1.6.3.1), encoded by DUOX1 or DUOX1 or DUOX2.
- O2 + Tetrahydrobiopterin + L-Tyrosine → 3,4-Dihydroxy-L-phenylalanine + Tetrahydrobiopterin-4a-carbinolamine in the cytosol. Tyrosine 3-monooxygenase, encoded by TH or TH or TH.
- 3,4-Dihydroxy-L-phenylalanine + H+ → CO2 + Dopamine in the cytosol. 3-Hydroxy-L-tyrosine carboxy-lyase (EC 4.1.1.28), encoded by DDC.
- Dopamine + H2O + O2 → 3,4-Dihydroxyphenylacetaldehyde + Hydrogen peroxide + Ammonium in the cytosol. 4-(2-Aminoethyl)-1,2-benzenediol:oxygen oxidoreductase(deaminating)(flavin-containing) (EC 1.4.3.4, 1.4.9.2, 1.4.3.21, 1.4.99.4), encoded by AOC1 or AOC2 or MAOA or AOC2 or AOC3 or MAOB.
- 3,4-Dihydroxyphenylacetaldehyde + H2O + NAD+ → 3-4-Dihydroxyphenylacetate + 2 H+ + NADH in the cytosol. Aldehyde dehydrogenase  3 4 dihydroxyphenylacetaldehyde  NAD (EC 1.2.1.5, 1.2.1.29, 1.2.1.3), encoded by ALDH3B1 or ALDH3A1 or ALDH1A3 or ALDH3B2.
- 3-4-Dihydroxyphenylacetate + S-Adenosyl-L-methionine → S-Adenosyl-L-homocysteine + H+ + Homovanillate in the cytosol. 3,4-Dihydroxyphenylacetate:amet O-methyltransferase (EC 2.1.1.6), encoded by COMT or COMT.
- 3-Methoxy-4-hydroxyphenylacetaldehyde + H2O + NAD+ ⇌ 2 H+ + Homovanillate + NADH in the cytosol. 3-Methoxy-4-hydroxyphenylacetaldehyde:NAD+ oxidoreductase (EC 1.2.1.5), encoded by ALDH3B1 or ALDH1A3 or ALDH3B2 or ALDH3A1.
- 3,4-Dihydroxyphenylacetaldehyde + H2O + NADP+ ⇌ 3-4-Dihydroxyphenylacetate + 2 H+ + NADPH in the cytosol. 34DHPLACOX LPAREN NADP RPAREN (EC 1.2.1.5), encoded by ALDH3B1 or ALDH3B2 or ALDH3A1.
- L-Ascorbate + Dopamine + O2 → Dehydroascorbate + H2O + Norepinephrine in the cytosol. Dopamine beta-monooxygenase (EC 1.14.17.1), encoded by MOXD1 or DBH.
- H2O + Norepinephrine + O2 → 3,4-Dihydroxymandelaldehyde + Hydrogen peroxide + Ammonium in the cytosol. 4-[(1R)-2-Amino-1-hydroxyethyl]-1,2-benzenediol:oxygen oxidoreductase(deaminating)(flavin-containing) (EC 1.4.3.4), encoded by MAOB or MAOA.
- 3,4-Dihydroxymandelaldehyde + H+ + NADH ⇌ 3,4-Dihydroxyphenylethyleneglycol + NAD+ in the cytosol. 3,4-Dihydroxyphenylethyleneglycol NAD+ oxidoreductase (EC 1.1.1.1), encoded by ADH4 or (ADH1A and ADH1C) or ADH5 or (ADH1B and ADH1A) or (ADH1B and ADH1C) or ADH7 or ADHFE1 or ADH6.
- 3,4-Dihydroxymandelaldehyde + H2O + NAD+ → 3,4-Dihydroxymandelate + 2 H+ + NADH in the cytosol. 3,4-Dihydroxymandelaldehyde:NAD+ oxidoreductase (EC 1.2.1.5), encoded by ALDH3A1 or ALDH3B1 or ALDH1A3.
- 3,4-Dihydroxymandelaldehyde + H2O + NADP+ ⇌ 3,4-Dihydroxymandelate + 2 H+ + NADPH in the cytosol. 3,4-Dihydroxymandelaldehyde:NADP+ oxidoreductase (EC 1.2.1.5), encoded by ALDH3B2 or ALDH3B1.
- S-Adenosyl-L-methionine + Norepinephrine → Adrenaline + S-Adenosyl-L-homocysteine + H+ in the cytosol. Noradrenaline N-methyltransferase (EC 2.1.1.28), encoded by PNMT.
- Adrenaline + H2O + O2 → 3,4-Dihydroxymandelaldehyde + Hydrogen peroxide + Methylamine in the cytosol. 4-[(1R)-1-Hydroxy-2-(methylamino)ethyl]-1,2-benzenediol:oxygen oxidoreductase(deaminating)(flavin-containing) (EC 1.4.3.4), encoded by MAOA or MAOB.
- H2O + Methylamine + O2 → Formaldehyde + Hydrogen peroxide + Ammonium in the cytosol. Methylamine:oxygen oxidoreductase (deaminating) (copper-containing) (EC 1.4.3.21, 1.4.3.6), encoded by AOC1 or AOC2 or AOC2 or AOC3.
- Formaldehyde + Reduced glutathione + NAD+ ⇌ S-Formylglutathione + H+ + NADH in the cytosol. Formaldehyde dehydrogenase (EC 1.1.1.284, 1.2.1.1), encoded by ADH5.
- S-Formylglutathione + H2O ⇌ Formate + Reduced glutathione + H+ in the cytosol. S-Formylglutathione hydralase (EC 3.1.2.12), encoded by ESD.
- Adrenaline + S-Adenosyl-L-methionine → S-Adenosyl-L-homocysteine + H+ + Metanephrine in the cytosol. S-Adenosyl-L-methionine:catechol O-methyltransferase (EC 2.1.1.6), encoded by COMTD1.
- Norepinephrine + 3'-Phosphoadenylyl sulfate → H+ + Sulfate derivative of norepinephrine + Adenosine 3',5'-bisphosphate in the cytosol. Norepinephrine Sulfotransferase, encoded by SULT1A3 or SULT1A3 or SULT1A3.
- S-Adenosyl-L-methionine + Norepinephrine → S-Adenosyl-L-homocysteine + H+ + L-Normetanephrine in the cytosol. S-Adenosyl-L-methionine:catechol O-methyltransferase (EC 2.1.1.6), encoded by COMT or COMT or COMTD1.
- H2O + L-Normetanephrine + O2 → 3-Methoxy-4-hydroxyphenylglycolaldehyde + Hydrogen peroxide + Ammonium in the cytosol. Monoamine oxidase (L-Normetanephrine) (EC 1.4.3.4), encoded by MAOA or MAOB.
- 3-Methoxy-4-hydroxyphenylglycolaldehyde + H2O + NAD+ → 3-Methoxy-4-hydroxymandelate + 2 H+ + NADH in the cytosol. 3-Methoxy-4-hydroxyphenylglycolaldehyde:NAD+ oxidoreductase (EC 1.2.1.5), encoded by ALDH3B2 or ALDH3B1 or ALDH3A1 or ALDH1A3.
- 3-Methoxy-4-hydroxyphenylglycolaldehyde + H2O + NADP+ ⇌ 3-Methoxy-4-hydroxymandelate + 2 H+ + NADPH in the cytosol. 3-Methoxy-4-hydroxyphenylglycolaldehyde:NADP+ oxidoreductase (EC 1.2.1.5), encoded by ALDH3B2 or ALDH3B1 or ALDH1A3 or ALDH3A1.
- S-Adenosyl-L-methionine + Dopamine → 3-Methoxytyramine + S-Adenosyl-L-homocysteine + H+ in the cytosol. Dopamine:amet O-methyltransferase (EC 2.1.1.6), encoded by COMT or COMT.
- 3-Methoxytyramine + H2O + O2 → 3-Methoxy-4-hydroxyphenylacetaldehyde + Hydrogen peroxide + Ammonium in the cytosol. 3-Methoxytyramine:oxygen oxidoreductase (deaminating) (EC 1.4.3.4), encoded by MAOB or MAOA.
- Dopamine + 3'-Phosphoadenylyl sulfate → Dopamine 3-O-sulfate + H+ + Adenosine 3',5'-bisphosphate in the cytosol. Dopamine Sulfotransferase (EC 2.8.2.1), encoded by SULT1A1 or SULT1A3 or SULT1A1 or SULT1A1 or SULT1A3 or SULT1A1 or SULT1A1 or SULT1A2 or SULT1A2 or SULT1A3.
- 2 3,4-Dihydroxy-L-phenylalanine + O2 → 2 L-dopaquinone + 2 H2O in the cytosol. Tyrosine:dopa oxidase (dopaquinone producing 2) (EC 1.14.18.1), encoded by TYR.
- L-dopaquinone ⇌ 2-Carboxy-2,3-dihydro-5,6-dihydroxyindole + H+ in the cytosol. Dopaquinone isomerase 1, no gene assigned.
- 2 2-Carboxy-2,3-dihydro-5,6-dihydroxyindole + O2 → 2 L-Dopachrome + 2 H2O in the cytosol. L-dopachrome isomerase 1, encoded by TYR.
- L-Dopachrome ⇌ 5,6-Dihydroxyindole-2-carboxylate in the cytosol. Dopachrome tautomerase (EC 5.3.3.12), encoded by DCT.
- 5,6-Dihydroxyindole-2-carboxylate → Melanin c in the cytosol. TYRASE, encoded by TYRP1.
- H+ + L-Tyrosine → CO2 + Tyramine in the cytosol. L-Tyrosine carboxy-lyase (EC 4.1.1.25, 4.1.1.28), encoded by DDC.
- 3'-Phosphoadenylyl sulfate + Tyramine → H+ + Adenosine 3',5'-bisphosphate + Tyramine O-sulfate in the cytosol. Tyramine Sulfotransferase, encoded by SULT1A1 or SULT1A1 or SULT1A1 or SULT1A1 or SULT1A1 or SULT1A3 or SULT1A3 or SULT1A3.
- H2O + O2 + Tyramine → 4-Hydroxyphenylacetaldehyde + Hydrogen peroxide + Ammonium in the cytosol. Tyramine:oxygen oxidoreductase(deaminating)(flavin-containing) (cytosol) (EC 1.4.3.4, 1.4.3.22, 1.4.9.2, 1.4.3.21, 1.4.99.4), encoded by MAOA or MAOB.
- 4-Hydroxyphenylacetaldehyde + H2O + NADP+ ⇌ 4-Hydroxyphenylacetate + 2 H+ + NADPH in the cytosol. 4HOXPACDOX LPAREN NADP RPAREN (EC 1.2.1.5), encoded by ALDH3A1 or ALDH1A3 or ALDH3B2 or ALDH3B1.
- O2 + 2 L-Tyrosine → 2 3,4-Dihydroxy-L-phenylalanine in the cytosol. Tyrosine:dopa oxidase (EC 1.14.18.1), encoded by TYR.
- 2-Oxoglutarate + L-Tyrosine ⇌ 3-(4-Hydroxyphenyl)pyruvate + L-Glutamate in the cytosol. Tyrosine transaminase (EC 2.6.1.57, 2.6.1.5, 2.6.1.9, 2.6.1.1), encoded by GOT1.
- 3-(4-Hydroxyphenyl)pyruvate + O2 → CO2 + Homogentisate in the cytosol. 4 Hydroxyphenylpyruvateoxygen oxidoreductase (EC 1.13.11.27), encoded by HPD.
- Homogentisate + O2 → 4 Maleylacetoacetate + H+ in the cytosol. Homogentisateoxygen 1 2 oxidoreductase  decyclizing (EC 1.13.11.5), encoded by HGD.
- 4 Maleylacetoacetate → 4 Fumarylacetoacetate in the cytosol. Maleylacetoacetate isomerase (EC 5.2.1.2), encoded by GSTZ1 or GSTZ1 or GSTZ1.
- 4 Fumarylacetoacetate + H2O → Acetoacetate + Fumarate + H+ in the cytosol. Fumarylacetoacetase (EC 3.7.1.2), encoded by FAH.
- 3-(4-Hydroxyphenyl)pyruvate + L-Glutamate ⇌ 2-Oxoglutarate + L-Tyrosine in the mitochondria. Tyrosine transaminase  irreversible  mitochondrial (EC 2.6.1.57, 2.6.1.5, 2.6.1.9, 2.6.1.1), encoded by TAT or GOT2.
- 3-Iodo-L-tyrosine + Iodine c → 3,5-Diiodo-L-tyrosine + H+ + I c in the cytosol. Iodide:hydrogen-peroxide oxidoreductase 2 (EC 1.11.1.8), encoded by TPO or TPO or TPO or TPO or TPO.
- 3,5-Diiodo-L-tyrosine + 3-Iodo-L-tyrosine + Hydrogen peroxide → 2-Aminoacrylate + 2 H2O + Triiodothyronine in the cytosol. Iodide:hydrogen-peroxide oxidoreductase 3 (EC 1.11.1.8), encoded by TPO or TPO or TPO or TPO or TPO.
- 3'-Phosphoadenylyl sulfate + Triiodothyronine → H+ + Adenosine 3',5'-bisphosphate + Triiodothyronine sulfate in the cytosol. Triiodothyronine Sulfotransferase (EC 2.8.2.1), encoded by SULT1A1 or SULT1A1 or SULT1A1 or SULT1A1 or SULT1A1.
- 2 3,5-Diiodo-L-tyrosine + Hydrogen peroxide → 2-Aminoacrylate + 2 H2O + L-Thyroxine in the cytosol. Iodide:hydrogen-peroxide oxidoreductase 4 (EC 1.11.1.8), encoded by TPO or TPO or TPO or TPO or TPO.
- Hydrogen peroxide + 2 H+ + 2 I c → 2 H2O + Iodine c in the cytosol. Thyroid peroxidase (EC 1.11.1.8), encoded by TPO or TPO or TPO or TPO or TPO.
- Iodine c + L-Tyrosine → 3-Iodo-L-tyrosine + H+ + I c in the cytosol. Iodide:hydrogen-peroxide oxidoreductase (EC 1.11.1.8), encoded by TPO or TPO or TPO or TPO or TPO.

Genes: ADH4, ADH1A, ADH1C, ADH5, ADH1B, ADH7, ADHFE1, ADH6, COMT, ALDH3B1, ALDH3A1, ALDH1A3, ALDH3B2, MAOA, MAOB, AOC1, AOC2, AOC3, HPD, DDC, DCT, MOXD1, DBH, TYR, SULT1A1, SULT1A3, SULT1A2, FAH, DUOX1, DUOX2, HGD, TPO, GSTZ1, PNMT, ESD, COMTD1, TH, TYRP1, GOT1, TAT, GOT2